ZNT2-ZNT3 proton-coupled zinc antiporter complex
Organism: Homo sapiens
Complex Portal accession: CPX-8428
Also called: SLC30A2-SLC30A3 zinc transporter complex
Assembly: Heterodimer

Proton-coupled zinc ion antiporter present in vesicles, regulating vesicular zinc concentrations in cells.

Properties: Forms a dimeric structure with four Zn2+ binding sites within each subunit. The transmembrane domain of each subunit undergoes a large structural rearrangement during the transport cycle. When in the inward-facing state, the higher cytosolic pH environment allows for high-affinity Zn2+ binding at the primary Zn2+ binding site. On moving to the outward-facing state, the primary Zn2+ binding site becomes exposed to the low pH environment of the insulin secretory granule and the subsequent protonation of site, most probably on two histidine residues, effectively reduce the Zn2+ affinity and promotes its release.

Gene Ontology: transmembrane transporter complex (GO:1902495); antiporter activity (GO:0015297); zinc ion transmembrane transporter activity (GO:0005385); zinc ion binding (GO:0008270); cytoplasmic vesicle membrane (GO:0030659)

Components:
SLC30A3 (Probable proton-coupled zinc antiporter SLC30A3, UniProt Q99726), 1 copy
SLC30A2 (Proton-coupled zinc antiporter SLC30A2, UniProt Q9BRI3), 1 copy

Ligands: Zinc2+ (CHEBI:29105)
Rhea reactions: RHEA:72627
Evidence: physical interaction evidence used in manual assertion (ECO:0000353); intact:EBI-16359984
References: PMID 33485965, PMID 21548772, PMID 25657003